LBR (Homo sapiens): relations recorded in PhosphoSitePlus

LBR has its phosphorylation controlled by CDK1 [PMID 14718546, 21795390].